Peroxisomal acyl-coenzyme A oxidase 2 (ACOX2, UniProt Q99424)

Organism: Homo sapiens
Cofactors: FAD
EC: 1.17.99.3

Function:
Oxidizes the CoA esters of the bile acid intermediates di- and tri-hydroxycholestanoic acids.

Reactions catalysed:
3a,7a-Dihydroxy-5b-cholestanoyl-CoA + Water => 3a,7a-Dihydroxy-5b-cholest-24-enoyl-CoA
3a,7a,12a-Trihydroxy-5b-24-oxocholestanoyl-CoA + Water + Acceptor => 3a,7a,12a-Trihydroxy-5b-cholest-24-enoyl-CoA + Reduced acceptor

Reactions it takes part in:
 => Hydroxymethylglutaryl-CoA synthase, mitochondrial + NADP-dependent malic enzyme + Cholesterol 7-alpha-monooxygenase + 7-alpha-hydroxycholest-4-en-3-one 12-alpha-hydroxylase + Sterol 26-hydroxylase, mitochondrial + Lipoprotein lipase + Long-chain-fatty-acid--CoA ligase 1 + Peroxisomal bifunctional enzyme + Cytochrome P450 4A11 + Non-specific lipid-transfer protein + Peroxisomal acyl-coenzyme A oxidase 2 + Carnitine O-palmitoyltransferase 2, mitochondrial + Long-chain specific acyl-CoA dehydrogenase, mitochondrial + Medium-chain specific acyl-CoA dehydrogenase, mitochondrial